Fatty Acids, Monounsaturated
organism not stated, Comparative Toxicogenomics Database, MeSH D005229

Interactions in context:
- SCD1 protein results in increased abundance of Fatty Acids, Monounsaturated (PMID 21890736)
